Subunit: DYNLL1
Organism: Homo sapiens

Complexes listed under this subunit:
1. DYNLL1 x6, NEK9 x6 [PDB; PDB:3zkf, PDB:3zke]
2. DYNLL1 x2, DYNC2H1, DYNC2I1, DYNC2I2, DYNLRB1 x2 [PDB; PDB:8rgg]
3. HT_DM_Cluster161: DYNLL1, AGGF1, DYNLL2 [Compleat; PMID 22036573]
4. Dynein complex: DYNC1I1, DYNLL1, DYNC1H1, DYNC1LI1 [CORUM; PMID 17403682]
5. B0I1S0 x2, DYNLL1 x6, DYNC2LI1 x2, DYNC2I1, DYNC2I2, DYNLRB1 x2 [PDB; PDB:6sc2]
6. DYNLL1 x6, DYNC2H1 x2, DYNC2LI1 x2, DYNC2I1, DYNC2I2, DYNLRB1 x2 [PDB; PDB:6rlb]
7. Astrin-kinastrin complex: PLK1, DYNLL1, SGO2, SPAG5, KNSTRN [CORUM; PMID 21402792]
8. Dynein-dynactin complex: DYNC1I1, DYNLL1, DCTN1, DYNC1H1, DYNC1LI1 [CORUM; PMID 17403682]
9. DYNC1LI2 x2, PAFAH1B1 x2, DYNLL1 x2, DYNLT1 x2, DYNC1I2 x2, DYNC1H1 x2, DYNLRB1 x2 [PDB; PDB:9e14, PDB:9e13]
10. cytoplasmic dynein complex: DYNC1I1, DNAL4, DYNLL1, DYNC1H1, DYNC2H1, DYNLL2, DNAH8, DNAH9 [Compleat; PMID 15642746]
11. DYNC1I1, DYNC1LI2, DYNLT3, DYNLL1, DYNLT1, DYNC1I2, DYNC1H1, DYNC2H1, DYNC2LI1, DYNLRB2, DYNLL2, DYNLRB1, DYNC1LI1 [KEGG-MEDICUS]
12. Dynein-2 complex, cytoplasmic: DYNLT3, DYNLL1, DYNLT1, NUDCD3, DYNC2H1, DYNC2LI1, DYNLRB2, DYNC2I1, DYNLT2B, DYNC2I2, DYNLL2, DYNLRB1 [CORUM; PMID 25205765]
13. cytoplasmic dynein complex: DYNC1I1, DYNC1LI2, SNX4, DYNLT3, DYNLL1, DYNLT1, DCTN1, DYNC1H1, DYNLRB2, DYNLRB1, DYNC1LI1 [Compleat; PMID 11750132, 7738094, 17994011, 19229290, 8666668, 11425878]
14. DCTN6, DYNC1I1, DYNC1LI2, DCTN3, ACTR1B, DYNLT3, ACTR1A, DYNLL1, DYNLT1, DYNC1I2, DCTN2, DCTN1, DYNC1H1, DYNC2H1, DYNC2LI1, DYNLRB2, DYNLL2, DCTN5, DYNLRB1, ACTR10, DCTN4, DYNC1LI1 [KEGG-MEDICUS]
15. Dynein-1 complex, variant 5: DYNC1I1 x2, DYNC1LI2 x2, DYNLL1 x2, DYNLT1 x2, DYNC1H1 x2, DYNLRB2 x2 [ComplexPortal; PMID 24986880, 29662141, 35006274, 14755292, 30016153, 33957056; PDB:5OWO, PDB:6F1V]
16. Dynein-1 complex, variant 7: DYNC1LI2 x2, DYNLL1 x2, DYNLT1 x2, DYNC1I2 x2, DYNC1H1 x2, DYNLRB2 x2 [ComplexPortal; PMID 24986880, 29662141, 35006274, 14755292, 36973253, 30016153, 33957056; PDB:5OWO]
17. Dynein-1 complex, variant 4: DYNC1I1 x2, DYNLL1 x2, DYNLT1 x2, DYNC1H1 x2, DYNLRB1 x2, DYNC1LI1 x2 [ComplexPortal; PMID 24986880, 14755292, 35006274, 36973253, 30016153, 33957056, 19229290; PDB:5OWO, PDB:6F1V]
18. Dynein-1 complex, variant 2: DYNLL1 x2, DYNLT1 x2, DYNC1I2 x2, DYNC1H1 x2, DYNLRB1 x2, DYNC1LI1 x2 [ComplexPortal; PMID 24986880, 14755292, 35006274, 36973253, 30016153, 33957056, 19229290; PDB:5OWO, PDB:6F1V]
19. Dynein-1 complex, variant 8: DYNLL1 x2, DYNLT1 x2, DYNC1I2 x2, DYNC1H1 x2, DYNLRB2 x2, DYNC1LI1 x2 [ComplexPortal; PMID 24986880, 14755292, 35006274, 36973253, 30016153, 33957056, 19229290; PDB:5OWO, PDB:6F1V]
20. Dynein-1 complex, variant 6: DYNC1I1 x2, DYNLL1 x2, DYNLT1 x2, DYNC1H1 x2, DYNLRB2 x2, DYNC1LI1 x2 [ComplexPortal; PMID 24986880, 14755292, 35006274, 36973253, 30016153, 33957056, 19229290; PDB:5OWO, PDB:6F1V]
21. Dynein-1 complex, variant 3: DYNC1I1 x2, DYNC1LI2 x2, DYNLL1 x2, DYNLT1 x2, DYNC1H1 x2, DYNLRB1 x2 [ComplexPortal; PMID 24986880, 29662141, 35006274, 14755292, 36973253, 30016153, 33957056; PDB:5OWO, PDB:6F1V]
22. Dynein-2 complex, light-chain variant 4: DYNLT3, DYNLL1, DYNC2H1 x2, DYNC2LI1 x2, DYNC2I1, DYNLT2B, DYNC2I2, DYNLRB1 x2 [ComplexPortal; PMID 38454149, 31451806, 25470043, 30065109, 35006274, 14755292, 32229580, 19521662; PDB:6RLA, PDB:8RGG, PDB:8RGH]
23. Dynein-2 complex, light-chain variant 8: DYNLT3, DYNLL1, DYNC2H1 x2, DYNC2LI1 x2, DYNLRB2 x2, DYNC2I1, DYNLT2B, DYNC2I2 [ComplexPortal; PMID 38454149, 31451806, 25470043, 30065109, 35006274, 14755292, 36973253, 32229580, 19521662; PDB:8RGI, PDB:6RLA]
24. Dynein-2 complex, light-chain variant 5: DYNLL1, DYNLT1, DYNC2H1 x2, DYNC2LI1 x2, DYNLRB2 x2, DYNC2I1, DYNLT2B, DYNC2I2 [ComplexPortal; PMID 38454149, 31451806, 25470043, 30065109, 35006274, 14755292, 36973253, 32229580, 19521662; PDB:6RLB, PDB:8RGH, PDB:8RGG, PDB:6RLA]
25. Dynein-2 complex, light-chain variant 1 : DYNLL1, DYNLT1, DYNC2H1 x2, DYNC2LI1 x2, DYNC2I1, DYNLT2B, DYNC2I2, DYNLRB1 x2 [ComplexPortal; PMID 38454149, 31451806, 25470043, 30065109, 35006274, 14755292, 36973253, 32229580, 19521662; PDB:6RLB, PDB:8RGG, PDB:8RGH, PDB:6RLA, PDB:8RGI]
26. Dynein-1 complex, variant 1: DYNC1LI2 x2, DYNLL1 x2, DYNLT1 x2, DYNC1I2 x2, DYNC1H1 x2, DYNLRB1 x2 [ComplexPortal, PDB; PMID 24986880, 29662141, 35006274, 14755292, 36973253, 30016153, 33957056, 38391943, 28602352; PDB:9e28, PDB:8pr1, PDB:6F1Y, PDB:9bly, PDB:5OWO, PDB:9e23, PDB:9e12, PDB:6F1V]